MNXR155073: reaction in the MetaNetX namespace

Reaction: CDP-1,2-dioctadecanoylglycerol (MNXM1092683) + Sn-glycerol-3-phosphate (MNXM1094126) = Phosphatidylglycerophosphate dioctadecanoyl (MNXM1093959) + CMP (MNXM1103302)
Not balanced or not checked.

The same reaction in each source database:
- BiGG CDCPO: CMP C9H12N3O8P + Phosphatidylglycerophosphate dioctadecanoyl = Sn-glycerol-3-phosphate + CDP-1,2-dioctadecanoylglycerol
